Benzo(a)pyrene
Sparus aurata, Comparative Toxicogenomics Database, MeSH D001564

Benzo(a)pyrene results in increased expression of mRNA:
- CYP1A (PMID 19688694)

Benzo(a)pyrene results in increased expression of protein:
- CYP1A (PMID 15323347)
